# sxa2

Organism: Schizosaccharomyces pombe
Source: Gene Ontology annotations (PomBase)

Targets (1):
- map2 (SPCC1795.06), P-factor pheromone Map2: target of carboxypeptidase activity, direct assay, PMID 8736868; target of carboxypeptidase activity, direct assay, PMID 8879048; target of carboxypeptidase activity, direct assay, PMID 9191272; target of serine-type carboxypeptidase activity, direct assay, PMID 10792724

Regulator gene: SPAC1296.03c, serine carboxypeptidase Sxa2
